Pathway figure: PB1-F2 virulence
Paper: Evolution and Virulence of Influenza A Virus Protein PB1-F2. Ram P. Kamal, et al. Int J Mol Sci. 2018 Jan;19(1):96. PMC5796046, Figure 3
Candidate Homo sapiens genes, from OCR of the figure and alias matching: BAX, TRAF6, MAVS, TRAF2, TRAF3, CALCOCO2, TBK1, IRF7, IRF3, NLRP3, IL1B

Caption: Molecular mechanisms of PB1-F2 virulence. Right side of the diagram shows an IAV infected cell; left side shows a macrophage phagocytosing virus-infected cells. (Right) Upon IAV infection, viral RNA is discovered by TLRs in endosomes and RIG-I and MDA5 in the cytosol. RIG-I and/or MDA5 triggers MAVS-mediated activation of the innate immune response. MAVS recruits TRAF3 and TRAF6. TRAF3 leads to production of Type I IFNs through IRF3 and IRF7 pathways. TRAF6, through NF-κB, stimulates expression of inflammatory cytokines. PB1-F2 inhibits type I IFNs by interfering with MAVS, TBK1 and IRF3 (A). PB1-F2 localized to mitochondria leads to loss of mitochondrial outer membrane potential (MOMP) (B) either by binding to mitochondrial membrane proteins VDAC and ANT3, activation of BAK/BAX, or pore forming through PB1-F2 oligomerization. MOMP loss releases cytochrome c into the cytosol, activates caspase cascades, and leads to apoptosis. By binding to CALCOCO2 (C), PB1-F2 inhibits IFN signaling pathway, but also stimulates TRAF6-mediated NF-κB activation, thus promoting inflammatory cytokine production (D). (Left) PB1-F2 stimulates NLRP3 inflammasomes in macrophages upon phagocytosis of virus-infected dead cells (E). Inflammasome activation leads to maturation and release of IL-1β and IL-18.
